Equation: carbamoyl phosphate + L-lysine = L-homocitrulline + phosphate + H(+)
Left side:
- carbamoyl phosphate [carbamoyl phosphate(2−)]: CHEBI:58228; formula CH2NO5P, charge -2; SMILES NC(=O)OP(=O)([O-])[O-]
- L-lysine [L-lysinium(1+)]: CHEBI:32551; formula C6H15N2O2, charge 1; SMILES [NH3+]CCCC[C@H]([NH3+])C(=O)[O-]
Right side:
- L-homocitrulline [L-homocitrulline zwitterion]: CHEBI:58148; formula C7H15N3O3, charge 0; SMILES NC(=O)NCCCC[C@H]([NH3+])C(=O)[O-]
- phosphate [hydrogenphosphate]: CHEBI:43474; formula HO4P, charge -2; SMILES O=P([O-])([O-])O
- H(+) [hydron]: CHEBI:15378; formula H, charge 1; SMILES [H+]
Reaction SMILES (left to right): NC(=O)OP(=O)([O-])[O-].[NH3+]CCCC[C@H]([NH3+])C(=O)[O-]>>NC(=O)NCCCC[C@H]([NH3+])C(=O)[O-].O=P([O-])([O-])O.[H+]
Status: approved, chemically balanced.

Literature: PMID:6409607

Enzyme classification: EC 2.1.3.8, lysine carbamoyltransferase
Gene Ontology function: GO:0050068 lysine carbamoyltransferase activity
Cross-references: MetaCyc LYSINE-CARBAMOYLTRANSFERASE-RXN; KEGG R01396
Rhea entry RHEA:17121.
